kaempferol glycoside biosynthesis (Arabidopsis)

Organisms with evidence: Rosa hybrid cultivar, Citrus x paradisi, Arabidopsis thaliana, Catharanthus roseus
Source: MetaCyc

Reaction steps:
1. UDP-α-D-glucose + kaempferol => kaempferol 3-O-β-D-glucoside + UDP + H+ (EC 2.4.1.91; RXN1F-461)
   enzyme: kaempferol 3-O-glucosyltransferase [Rosa hybrid cultivar], encoded by UF3GT2 (A8CDW8)
   enzyme: kaempferol 3-O-glucosyltransferase, gene not recorded (protein flavonol 3-O-glucosyltransferase); inhibited by UDP (allosteric)
   enzyme: kaempferol 3-O-glucosyltransferase [Citrus x paradisi], encoded by F3OGT (C5MR71); inhibited by UDP (allosteric), Zn2+, Fe2+, tetranitromethane, Cu2+, 2,4-dinitrobenzenesulfonyl chloride, diethylpyrocarbonate, 1-fluoro-2,4-dinitrobenzene, N-bromosuccinimide, diacetyl, 5,5'-dithio-bis-2-nitrobenzoate
   enzyme: UDP-glucose:kaempferol 3-O-glucosyltransferase, gene not recorded (protein flavonol 3-O-glucosyltransferase)
   enzyme: flavonol 3-O-glucosyltransferase, gene not recorded
   enzyme: UDP-glucose:kaempferol 3-O-glucosyltransferase [Arabidopsis thaliana], encoded by AT4g01070, UGT73B2 (UGT73B2)
2. UDP-α-D-glucose + kaempferol 3-O-β-D-glucoside => kaempferol 3-O-β-gentiobioside + UDP (EC 2.4.1.-; RXN-13830)
   enzyme: kaempferol-3-O-glucoside 1,6-glucosyltransferase [Catharanthus roseus], encoded by UGT3 (C5NN14); activated by (-)-methyl jasmonate
   enzyme: kaempferol-3-O-glucoside 1,6-glucosyltransferase, gene not recorded (protein curcumin glucoside 1,6-glucosyltransferase); activated by (-)-methyl jasmonate
3. UDP-β-L-rhamnose + kaempferol 3-O-β-gentiobioside => kaempferol-3-O-β-gentiobioside-7-O-α-L-rhamnoside + UDP + H+ (EC 2.4.1.-; RXN-14008)
   enzyme: kaempferol 3-gentiobioside 7-O-rhamnosyltransferase [Arabidopsis thaliana], encoded by UGT89C1 (At1g06000)
4. UDP-α-D-glucose + kaempferol 3-O-β-D-glucoside => H+ + kaempferol 3-O-β-D-glucosyl-(1->2)-β-D-glucoside + UDP (EC 2.4.1.239; RXN-8289)
   enzyme: flavonol 3-O-glucoside glucosyltransferase, gene not recorded; inhibited by UDP (allosteric)
   follows step 1
5. UDP-β-L-rhamnose + kaempferol 3-O-β-D-glucosyl-(1->2)-β-D-glucoside => kaempferol 3-O-β-D-glucosyl-(1->2)-β-D-glucoside-7-O-α-L-rhamnoside + UDP (EC 2.4.1.-; RXN-14009)
   enzyme: kaempferol 3-sophoroside 7-O-rhamnosyltransferase [Arabidopsis thaliana], encoded by UGT89C1 (At1g06000)
6. UDP-β-L-rhamnose + kaempferol 3-O-β-D-glucoside => kaempferol-3-O-β-D-glucopyranoside-7-O-α-L-rhamnopyranoside + UDP (EC 2.4.1.-; RXN1F-443)
   enzyme: kaempferol 3-glucoside 7-O-rhamnosyltransferase [Arabidopsis thaliana], encoded by UGT89C1 (At1g06000)
   follows step 1
7. UDP-β-L-rhamnose + kaempferol => kaempferol-3-O-α-L-rhamnopyranoside + UDP + H+ (EC 2.4.1.-; RXN1F-474)
   enzyme: UDP-L-rhamnose:kaempferol 3-O-rhamnosyltransferase [Arabidopsis thaliana], encoded by UGT78D1 (At1g30530)
8. UDP-β-L-rhamnose + kaempferol-3-O-α-L-rhamnopyranoside => kaempferol-3,7-bis-O-α-L-rhamnoside + UDP (EC 2.4.1.-; RXN1F-475)
   enzyme: kaempferol 3-rhamnoside 7-O-rhamnosyltransferase [Arabidopsis thaliana], encoded by UGT89C1 (At1g06000)
9. UDP-α-D-glucose + kaempferol-3-O-α-L-rhamnopyranoside => kaempferol 7-O-β-D-glucoside-3-O-α-L-rhamnoside + UDP (EC 2.4.1.-; RXN-8266)
   enzyme: kaempferol-3-rhamnoside-glucosyltransferase, gene not recorded (protein UDP-glucose:flavonol-3-O-glycoside-7-O-glucosyltransferase)
   enzyme: kaempferol-3-rhamnoside-glucosyltransferase [Arabidopsis thaliana], encoded by UGT73C6 (UGT73C6)
   follows step 7
10. UDP-α-D-glucose + kaempferol 3-O-β-D-glucoside => kaempferol 3,7-bis-O-β-D-glucoside + UDP (EC 2.4.1.-; RXN-8270)
   enzyme: kaempferol-3-glucoside-glucosyltransferase, gene not recorded (protein flavonol 3-O-glucosyltransferase)
   enzyme: kaempferol-3-glucoside-glucosyltransferase [Arabidopsis thaliana], encoded by UGT73B2 (UGT73B2)
   follows step 1
11. UDP-α-D-glucose + kaempferol => H+ + kaempferol 7-O-glucoside + UDP (EC 2.4.1.237; RXN-8263)
   enzyme: UDP-glucose:kaempferol 7-O-glucosyltransferase, gene not recorded (protein flavonol 3-O-glucosyltransferase)
   enzyme: UDP-glucose:kaempferol 7-O-beta-D-glucosyltransferase, gene not recorded (protein flavonol 7-O-glucosyltransferase / abscisic acid glucosyltransferase)
   enzyme: kaempferol 7-glucosyltransferase [Arabidopsis thaliana], encoded by UGT73B2 (UGT73B2), UGT73B1 (At4g34138)

Genes (9): UF3GT2, F3OGT, AT4g01070, UGT73B2, UGT3, UGT89C1, UGT78D1, UGT73C6, UGT73B1

Identifier: PWY-5320
Pathway class: Flavonol Biosynthesis
Part of: superpathway of flavones and derivatives biosynthesis
Linked pathways: kaempferol -> flavonol biosynthesis
Expected taxonomic range: Brassicaceae
